Type: protein
Organism: Homo sapiens

Targets:
[this protein] up-regulates Apoptosis (phenotype) (indirect). PMID 14976264
[this protein] up-regulates the activity of Autophagy (phenotype) (indirect). PMID 22931788
[this protein] up-regulates Cell_cycle_block (phenotype) (indirect). PMID 14976264
[this protein] up-regulates Cell_death (phenotype) (indirect). PMID 14976264
[this protein] up-regulates Muscle_atrophy (phenotype) (indirect). PMID 15109499
[this protein] down-regulates Cell_cycle_progress (phenotype) (indirect). PMID 14976264
[this protein] increases the expression of BCL2L11 by transcriptional regulation (indirect). PMID 12913110
[this protein] up-regulates the quantity of CDKN1B by transcriptional regulation. PMID 10783894
[this protein] increases the expression of CITED2 by transcriptional regulation (indirect). PMID 18158893
[this protein] increases the expression of DIO (protein family) by transcriptional regulation (indirect). PMID 20978344
[this protein] increases the expression of DIO2 by transcriptional regulation (indirect). PMID 20978344
[this protein] increases the expression of FASLG by transcriptional regulation (indirect). PMID 10102273
[this protein] increases the expression of FBXO32 by transcriptional regulation (indirect). PMID 15109499, PMID 21798082
[this protein] up-regulates the quantity of [this protein] by transcriptional regulation. PMID 22848740
[this protein] increases the expression of GALT by transcriptional regulation (indirect). PMID 17975019
[this protein] increases the expression of IDH1 by transcriptional regulation. PMID 25648147
[this protein] up-regulates the quantity of MIR1-1 (microRNA) by transcriptional regulation. PMID 25477897
[this protein] increases the expression of MYOD1 by transcriptional regulation (indirect). PMID 18854138
[this protein] up-regulates the quantity of RBL2 by transcriptional regulation. PMID 11884591
[this protein] increases the expression of TRIM63 by transcriptional regulation (indirect). PMID 21798082
[this protein] up-regulates the quantity of TSC1 by transcriptional regulation. PMID 20371605
[this protein] up-regulates the activity of TSC22D3 by transcriptional regulation. PMID 15031210
[this protein] increases the expression of TSC22D3 by transcriptional regulation. PMID 15705665
[this protein] represses the expression of BCL2L11 by transcriptional regulation (indirect). PMID 14981546
[this protein] represses the expression of CDKN1B by transcriptional regulation (indirect). PMID 14981546
[this protein] down-regulates the quantity of NOTCH (protein family) by transcriptional regulation (indirect). PMID 24749067
[this protein] down-regulates the quantity of NOTCH1 by transcriptional regulation (indirect). PMID 24749067
[this protein] down-regulates the quantity of NOTCH3 by transcriptional regulation (indirect). PMID 24749067
[this protein] down-regulates the quantity of STK11 by transcriptional regulation. PMID 22848740

Regulator: FOXO3
Identifier: O43524
Protein name: Forkhead box protein O3